tRNA(Thr)
KEGG compound C01651

[Reactions]
ATP + L-Threonine + tRNA(Thr) <=> AMP + Diphosphate + L-Threonyl-tRNA(Thr) (R03663, EC 6.1.1.3)

[Comment]
Generic compound in reaction hierarchy

[Cross-references]
PubChem: 4800
ChEBI: 29180
